Lymphocryptovirus apoptosis regulator BHRF1
KEGG ortholog K19463
Symbol: BHRF1

Pathways
  Epstein-Barr virus infection (map05169)

Networks
  Epstein-Barr virus (EBV) (nt06165)
  Apoptosis (nt06524)
  EBV BHRF1 to intrinsic apoptotic pathway (N00474)
  EBV BHRF1 to intrinsic apoptotic pathway (N00475)
  EBV BHRF1 to intrinsic apoptotic pathway (N00476)
  EBV BHRF1 to crosstalk between extrinsic and intrinsic apoptotic pathways (N00477)

Functional classification
  KEGG Orthology (KO) > Brite Hierarchies > Viral protein families > Viral proteins
  Viral proteins > dsDNA viruses > Epstein-Barr virus (Human herpesvirus 4)

References
  Watanabe A et al. Epstein-Barr virus-encoded Bcl-2 homologue functions as a survival factor in Wp-restricted Burkitt lymphoma cell line P3HR-1. J Virol 84:2893-901 (2010) doi:10.1128/JVI.01616-09
